Glycine biosynthesis in Exiguobacterium artemiae (strain DSM 17290 / CCUG 55495 / CIP 109462 / JCM 13490 / 255-15) (Exiguobacterium sibiricum)

Class: Amino-acid biosynthesis

Sub-pathway: glycine from L-serine
Step 1 of 1: Serine hydroxymethyltransferase, gene glyA (Exig_2693), UniProt B1YEH3, EC 2.1.2.1
  (6R)-5,10-methylene-5,6,7,8-tetrahydrofolate + glycine + H2O = (6S)-5,6,7,8-tetrahydrofolate + L-serine [RHEA:15481]
  Cofactors: pyridoxal 5'-phosphate
  Location: Cytoplasm
  Function: Catalyzes the reversible interconversion of serine and glycine with tetrahydrofolate (THF) serving as the one-carbon carrier. This reaction serves as the major source of one-carbon groups required for the biosynthesis of purines, thymidylate, methionine, and other important biomolecules. Also exhibits THF-independent aldolase activity toward beta-hydroxyamino acids, producing glycine and aldehydes, via a retro-aldol mechanism.
  Evidence for the pathway: by sequence model
